A KEGG ortholog group

Pathways:
* Phagosome (map04145)
* Osteoclast differentiation (map04380)
* Neutrophil extracellular trap formation (map04613)
* Natural killer cell mediated cytotoxicity (map04650)
* Fc gamma R-mediated phagocytosis (map04666)
* Leishmaniasis (map05140)
* Staphylococcus aureus infection (map05150)
* Tuberculosis (map05152)
* Systemic lupus erythematosus (map05322)

Diseases:
* Systemic lupus erythematosus (H00080)
* NK cell defects (H00090)

Functional classification:
* KEGG Orthology (KO) > Brite Hierarchies > Protein families: genetic information processing > Membrane trafficking
* KEGG Orthology (KO) > Brite Hierarchies > Protein families: signaling and cellular processes > CD molecules
* KEGG Orthology (KO) > Brite Hierarchies > Protein families: signaling and cellular processes > Glycosylphosphatidylinositol (GPI)-anchored proteins
* Membrane trafficking > Endocytosis > Phagocytosis > Fc receptors
* CD molecules > Proteins
* Glycosylphosphatidylinositol (GPI)-anchored proteins > Receptors

This ortholog is low affinity immunoglobulin gamma Fc receptor III.
KEGG ortholog K06463
Symbol: FCGR3, CD16

Genes in model organisms:
* Homo sapiens (human): FCGR3B, FCGR3A
* Mus musculus (house mouse): Fcgr4
* Rattus norvegicus (rat): Fcgr2a, Fcgr3a

Cross-references:
* GO: 0019770

References:
* Ravetch JV and Perussia B. Alternative membrane forms of Fc gamma RIII(CD16) on human natural killer cells and neutrophils. Cell type-specific expression of two genes that differ in single nucleotide substitutions. J Exp Med 170:481-97 (1989) PMID:2526846
* Jing Y et al. Identification of an ADAM17 cleavage region in human CD16 (FcgammaRIII) and the engineering of a non-cleavable version of the receptor in NK cells. PLoS One 10:e0121788 (2015) doi:10.1371/journal.pone.0121788
